Ferulate 5-hydroxylase (Cytochrome P450 84A1, CYP84A1, UniProt Q42600)

Organism: Arabidopsis thaliana
Cofactors: Heme
EC: 1.14.-.-

Reactions catalysed
trans-Ferulic acid + NADPH + Hydrogen Ion + Oxygen => 3-(3,4-Dihydroxy-5-methoxy)-2-propenoic acid + NADP + Water
Coniferyl aldehyde + NADPH + Hydrogen Ion + Oxygen => 5-Hydroxyconiferaldehyde + NADP + Water
Coniferyl alcohol + NADPH + Hydrogen Ion + Oxygen => 5-Hydroxyconiferyl alcohol + NADP + Water